Pathway: Nitrogen metabolism
Organism: Mycobacterium tuberculosis (strain ATCC 25618 / H37Rv)

Class: Nitrogen metabolism

Member: Peroxynitrite isomerase 2, gene Rv0813c, UniProt P9WFG9, EC 5.99.-.-
  peroxynitrite => nitrate [RHEA:63116]
  Cofactors: heme b
  Function: Heme-binding protein able to scavenge peroxynitrite and to protect free L-tyrosine against peroxynitrite-mediated nitration, by acting as a peroxynitrite isomerase that converts peroxynitrite to nitrate. Therefore, this protein likely plays a role in peroxynitrite sensing and in the detoxification of reactive nitrogen and oxygen species (RNS and ROS, respectively). Is able to bind nitric oxide (NO) in vitro, but may act as a sensor of peroxynitrite levels in vivo.
  Evidence for the pathway: by sequence model
Member: Peroxynitrite isomerase 1, gene Rv2717c, UniProt P9WFG7, EC 5.99.-.-
  peroxynitrite => nitrate [RHEA:63116] PMID:32295384
  Cofactors: heme b
  Evidence for the pathway: curator inference (PMID:32295384)
